pentabromodiphenyl ether
Catostomus macrocheilus, Comparative Toxicogenomics Database, MeSH C086401

Pentabromodiphenyl ether affects the expression of mRNA:
- PPP3R1, ZDHHC3 (PMID 24050789)
